Text mining of the figure suggests these Homo sapiens genes: CTNNB1, SOST, TRANK1

Caption: (A) Activation of Wnt/βcatenin in osteoblasts/osteoblast precursors increases bone mass by increasing OPG production, which reduces bone resorption, without apparent effect on osteoblast production. (B) Activation of Wnt/βcatenin signaling in osteocytes increases both bone formation and bone resorption, with a positive balance that results in bone gain. (C) Activation of Wnt signaling in all osteoblastic cells induced by neutralizing antibodies to sclerostin increases bone formation and initially decreases the serum levels of the bone-resorption marker CTX in both mouse and clinical models, that eventually come back to control levels. These findings suggest that osteocytes, rather than less-differentiated cells in the osteoblastic lineage, might mediate anabolism induced by systemic activation of the Wnt/βcatenin pathway, with neutralizing antibodies of sclerostin.
Paper: Osteocytes and Skeletal Pathophysiology. Jesus Delgado-Calle, et al. Curr Mol Biol Rep. 2015 Dec;1(4):157-167. PMC4673661, F1
Pathway figure: Osteocytes and Skeletal Pathophysiology
